RHEA:48020: a globoside Gb3Cer + H2O = a beta-D-galactosyl-(1->4)-beta-D-glucosyl-(1<->1)-ceramide + D-galactose

Left side:
- a globoside Gb3Cer [α-D-galactosyl-(1→4)-β-D-galactosyl-(1→4)-β-D-glucosyl-(1↔1)-ceramide]: CHEBI:88154; formula C22H37NO18R2, charge 0; SMILES *C(=O)N[C@@H](CO[C@@H]1O[C@H](CO)[C@@H](O[C@@H]2O[C@H](CO)[C@H](O[C@H]3O[C@H](CO)[C@H](O)[C@H](O)[C@H]3O)[C@H](O)[C@H]2O)[C@H](O)[C@H]1O)[C@@H](*)O
- H2O [water]: CHEBI:15377; formula H2O, charge 0; SMILES O
Right side:
- a beta-D-galactosyl-(1->4)-beta-D-glucosyl-(1<->1)-ceramide [β-D-galactosyl-(1→4)-β-D-glucosyl-(1↔1)-ceramide]: CHEBI:79208; formula C16H27NO13R2, charge 0; SMILES *C(=O)N[C@@H](CO[C@@H]1O[C@H](CO)[C@@H](O[C@@H]2O[C@H](CO)[C@H](O)[C@H](O)[C@H]2O)[C@H](O)[C@H]1O)[C@@H](*)O
- D-galactose [D-galactopyranose]: CHEBI:4139; formula C6H12O6, charge 0; SMILES OC[C@H]1OC(O)[C@H](O)[C@@H](O)[C@H]1O
Reaction SMILES (left to right): *C(=O)N[C@@H](CO[C@@H]1O[C@H](CO)[C@@H](O[C@@H]2O[C@H](CO)[C@H](O[C@H]3O[C@H](CO)[C@H](O)[C@H](O)[C@H]3O)[C@H](O)[C@H]2O)[C@H](O)[C@H]1O)[C@@H](*)O.[H]O[H]>>*C(=O)N[C@@H](CO[C@@H]1O[C@H](CO)[C@@H](O[C@@H]2O[C@H](CO)[C@H](O)[C@H](O)[C@H]2O)[C@H](O)[C@H]1O)[C@@H](*)O.OC[C@H]1OC(O)[C@H](O)[C@@H](O)[C@H]1O
Status: approved, chemically balanced.
General form of 1 reaction(s):
- a globoside Gb3Cer (d18:1(4E)) + H2O = a beta-D-Gal-(1->4)-beta-D-Glc-(1<->1)-Cer(d18:1(4E)) + D-galactose (RHEA:21112)

Enzymes curated in Swiss-Prot (2 proteins, 2 organisms):
- Homo sapiens (Human): GLA, Alpha-galactosidase A (P06280; physiological direction left-to-right; experimental; PMID:10838196, PMID:8804427)
- Mus musculus (Mouse): Gla, Alpha-galactosidase A (P51569; physiological direction left-to-right; by similarity)

Literature: PMID:10838196, PMID:8804427
